Organism: Chlorobium limicola (strain DSM 245 / NBRC 103803 / 6330)

Sub-pathway: phosphatidylethanolamine from CDP-diacylglycerol
Step 2 of 2: Phosphatidylserine decarboxylase proenzyme, gene psd (Clim_0625), UniProt B3EH32, EC 4.1.1.65
  a 1,2-diacyl-sn-glycero-3-phospho-L-serine + H(+) = a 1,2-diacyl-sn-glycero-3-phosphoethanolamine + CO2 [RHEA:20828]
  Cofactors: pyruvate
  Location: Cell membrane; Peripheral membrane protein
  Evidence for the pathway: by sequence model

Pathway: phosphatidylethanolamine biosynthesis (phospholipid metabolism) in Chlorobium limicola (strain DSM 245 / NBRC 103803 / 6330).
